Caption: The role of EVs in the repair mechanism of POF. (A) Clusterin-carrying EVs derived from human umbilical cord MSCs restored the ovarian function of POF mice by activating the PI3K/AKT pathway. Reprinted with the permission from Ref. 96. Copyright 2024 @ BMC Ltd. (B) iPSC-MSC-EVs carrying functional miRNAs targeting PTEN reversed CTX induced downregulation of the ILK–PI3K/AKT pathway in granulosa cells, promoting proliferation and inhibiting apoptosis. Reprinted with the permission from Ref. 97. Copyright 2023 @ Zoores Ltd
Paper: The cutting-edge progress of novel biomedicines in ovulatory dysfunction therapy. Xuzhi Liang, et al. Acta Pharm Sin B. 2025 Oct;15(10). PMC12541631, F6
Pathway figure: EVs in the repair mechanism of POF
